Reaction: pelargonidin + 2 NADP(+) = (-)-epiafzelechin + 2 NADPH
Not balanced or not checked.
Compounds:
- pelargonidin (MNXM1369123; chebi:144777), C15H9O5, charge -1, SMILES [O-]C1=CC2=C([O-])C=C(O)C=C2[O+]=C1C1=CC=C(O)C=C1
- NADP(+) (MNXM5; chebi:58349), C21H25N7O17P3, charge -3, SMILES NC(=O)C1=CC=C[N+]([C@@H]2O[C@H](COP(=O)([O-])OP(=O)([O-])OC[C@H]3O[C@@H](N4C=NC5=C4N=CN=C5N)[C@H](OP(=O)([O-])[O-])[C@@H]3O)[C@@H](O)[C@H]2O)=C1
- (-)-epiafzelechin (MNXM6488; chebi:31028), C15H14O5, charge 0, SMILES OC1=CC=C([C@H]2OC3=CC(O)=CC(O)=C3C[C@H]2O)C=C1
- NADPH (MNXM738702; chebi:57783), C21H26N7O17P3, charge -4, SMILES NC(=O)C1=CN([C@@H]2O[C@H](COP(=O)([O-])OP(=O)([O-])OC[C@H]3O[C@@H](N4C=NC5=C4N=CN=C5N)[C@H](OP(=O)([O-])[O-])[C@@H]3O)[C@@H](O)[C@H]2O)C=CC1

The same reaction in each source database:
- SABIO-RK: 2 NADP+ + Pelargonidin = H+ + 2 NADPH + (-)-Epiafzelechin

Names: anthocyanidin reductase [(2R,3R)-flavan-3-ol-forming]
EC numbers: 1.3.1.77 (anthocyanidin reductase [(2R,3R)-flavan-3-ol-forming])
Source identifiers: SABIO-RK 6117
MetaNetX MNXR197306
